2-hydroxyphenazine biosynthesis

Organisms with evidence: Pseudomonas chlororaphis subsp. aureofaciens 30-84
Source: MetaCyc
The source copy stores no step order; order and directions below are inferred from shared metabolites.

Identifier: PWY-5776
Pathway class: Antibiotic Biosynthesis
Expected taxonomic range: Bacteria

Reactions in order:
1. phenazine-1-carboxylate + oxygen + NAD(P)H + H+ => 2-hydroxyphenazine-1-carboxylate + H2O + NAD(P)+ (RXN-9065)
   enzyme: 2-hydroxyphenazine-1-carboxylate monooxygenase [Pseudomonas chlororaphis], encoded by phzO (Q9F0I2)
2. H+ + 2-hydroxyphenazine-1-carboxylate => 2-hydroxyphenazine + CO2 (RXN-9066; spontaneous)

Genes (1): phzO
